Pathway figure: Simplified examples of the roles that different classes of ceRNAs play in HCC oncogenesis
Paper: The emerging roles of non-coding competing endogenous RNA in hepatocellular carcinoma. Gang Xu, et al. Cancer Cell Int. 2020;20:496. PMC7552539, F5
Text mining of the figure suggests these Homo sapiens genes: HULC, MIR372, PRKACB, ZEB1, USP22, SIRT1, ASAP1, RHOA

Caption: Simplified examples of the roles that different classes of ceRNAs play in HCC oncogenesis. a LncRNA: HULC functions in HCC by three mechanisms: (1) Transcription activation of HULC decreases miR-372 level in HCC, derepresses PRKACB function and CREB phosphorylation, hence enhancing chromatin accessibility and transcription. (2) HULC exerts a negative regulatory effect on miR-200a-3p and subsequent upregulation of ZEB1, which facilitates EMT, tumor growth and metastasis. (3) HULC sponges miR-6825-5p, miR-6845-5p and miR-6886-3p, leading to increased expression of USP22 and Sirt1, which activates the protective autophagy pathway and attenuates HCC cell sensitivity to chemotherapeutic agents. b CircRNA: CircASAP1 decreases miR-326 and miR-532-5p level, thus promoting proliferation and invasion of HCC through miR-326/MAPK/ERK1/2 signaling, and raising TAMs infiltration through CSF-1 activation and secretion. c Pseudogene: RACGAP binds to miR-15, enhances the binding of GTP to RhoA and further ERK phosphorylation, promoting tumor cell proliferation and migration
